Organism: Homo sapiens

Ligands in cell-cell communication lists:
interleukin 13 (IL13): listed by Kirouac 2010

Receptor: IL13RA 1/2